MNXR202767: reaction in the MetaNetX namespace

Reaction: (1-deoxy-D-fructos-1-yl)amine (MNXM1409476) + H2O2 (MNXM732620) + 6-oxohexanoate (MNXM831) = N-(1-deoxy-beta-D-fructopyranos-1-yl)-L-6-aminohexanoate (MNXM1409480) + O2 (MNXM735438) + H2O (WATER)
Mass and charge balanced.
Compounds:
- (1-deoxy-D-fructos-1-yl)amine (MNXM1409476; chebi:228165), C6H14NO5, charge 1, SMILES [NH3+]CC(=O)[C@@H](O)[C@H](O)[C@H](O)CO
- H2O2 (MNXM732620; chebi:16240), H2O2, charge 0, SMILES [H]OO[H]
- 6-oxohexanoate (MNXM831; chebi:18322), C6H9O3, charge -1, SMILES O=CCCCCC(=O)[O-]
- N-(1-deoxy-beta-D-fructopyranos-1-yl)-L-6-aminohexanoate (MNXM1409480; chebi:228169), C12H23NO7, charge 0, SMILES O=C([O-])CCCCC[NH2+]C[C@@]1(O)OC[C@@H](O)[C@@H](O)[C@@H]1O
- O2 (MNXM735438; chebi:15379), O2, charge 0, SMILES O=O
- H2O (WATER; mnx:WATER), H2O, charge 0, SMILES [H]O[H]

The same reaction in each source database:
- Rhea 77899: N-(1-deoxy-beta-D-fructopyranos-1-yl)-L-6-aminohexanoate + O2 + H2O = (1-deoxy-D-fructos-1-yl)amine + 6-oxohexanoate + H2O2
